Left side:
- L-dopa [L-dopa zwitterion]: CHEBI:57504; formula C9H11NO4, charge 0; SMILES [NH3+][C@@H](Cc1ccc(O)c(O)c1)C(=O)[O-]
- reduced [NADPH--hemoprotein reductase]: GENERIC:11964; reactive part FMNH2 (CHEBI:57618)
- O2 [dioxygen]: CHEBI:15379; formula O2, charge 0; SMILES O=O
Right side:
- leucodopachrome [leucodopachrome zwitterion]: CHEBI:231766; formula C9H9NO4, charge 0; SMILES O=C([O-])[C@@H]1Cc2cc(O)c(O)cc2[NH2+]1
- oxidized [NADPH--hemoprotein reductase]: GENERIC:11965; reactive part FMN (CHEBI:58210)
- H(+) [hydron]: CHEBI:15378; formula H, charge 1; SMILES [H+]
- 2 x H2O [water]: CHEBI:15377; formula H2O, charge 0; SMILES O
Reaction SMILES (left to right): [NH3+][C@@H](CC1=CC=C(O)C(O)=C1)C(=O)[O-].CC1=C(C)C=C2C(=C1)NC1=C(NC(=O)NC1=O)N2C[C@H](O)[C@H](O)[C@H](O)COP(=O)([O-])[O-].O=O>>O=C([O-])[C@@H]1CC2=C/C(O)=C(O)\C=C\2[NH2+]1.CC1=C(C)C=C2C(=C1)/N=C1/C(=O)[N-]C(=O)N=C1N2C[C@H](O)[C@H](O)[C@H](O)COP(=O)([O-])[O-].[H]O[H].[H]O[H].[H+]
Status: approved, chemically balanced.

Literature: PMID:38835170, PMID:22660548

These participants make up RHEA:80975: L-dopa + reduced [NADPH--hemoprotein reductase] + O2 = leucodopachrome + oxidized [NADPH--hemoprotein reductase] + 2 H2O + H(+)
